beta-D-fructopyranose (cpd22787) in ModelSEED biochemistry

formula C6H12O6, charge 0, mass 180.0; SMILES OC[C@@]1(O)OC[C@@H](O)[C@@H](O)[C@@H]1O; InChIKey LKDRXBCSQODPBY-ARQDHWQXSA-N

MetaCyc CPD-10726

Formed in:
- H2O [inside] + ATP [inside] + beta-D-fructopyranose [outside] => ADP [inside] + Phosphate [inside] + H+ [inside] + beta-D-fructopyranose [inside] (rxn18372, EC 3.6.3.17)
- beta-D-fructopyranose [outside] <=> beta-D-fructopyranose [inside] (rxn29393)
- H+ [outside] + beta-D-fructopyranose [outside] <=> H+ [inside] + beta-D-fructopyranose [inside] (rxn29566)
Consumed in:
- ATP + beta-D-fructopyranose <=> ADP + H+ + D-Hexose 6-phosphate (rxn36737, EC 2.7.1.1)
- ADPglucose + beta-D-fructopyranose <=> ADP + H+ + Sucrose (rxn37264, EC 2.4.1.13)
- CDP-glucose + beta-D-fructopyranose <=> H+ + Sucrose + CDP (rxn37268, EC 2.4.1.13)
- UDP-glucose + beta-D-fructopyranose <=> UDP + H+ + Sucrose (rxn37269, EC 2.4.1.13)
- GDP-glucose + beta-D-fructopyranose <=> GDP + H+ + Sucrose (rxn37270, EC 2.4.1.13)
- H+ [inside] + beta-D-fructopyranose [outside] + PTSH-PHOSPHORYLATED [inside] <=> Protein-Histidines [inside] + beta-D-fructopyranose 1-phosphate [inside] (rxn41573, EC 2.7.1.202)